EC 1.8.4.15: protein dithiol oxidoreductase (disulfide-forming) (BRENDA)
Reaction: a [DsbA protein] carrying a disulfide bond + a [protein] with reduced L-cysteine residues = a [DsbA protein] with reduced L-cysteine residues + a [protein] carrying a disulfide bond
Class: Oxidoreductases > Acting on a sulfur group of donors > With a disulfide as acceptor
Synonyms: disulfide oxidoreductase, DsbA, protein dithiol oxidoreductase, SdbA, Streptococcus disulfide bond protein A, TDOR, thiol-disulfide oxidoreductase
MetaCyc pathways: cytochrome c biogenesis (system I type); periplasmic disulfide bond formation

Ireland, P.; McMahon, R.; Marshall, L.; Halili, M.; Furlong, E.; Tay, S.; Martin, J.; Sarkar-Tyson, M. Disarming Burkholderia pseudomallei Structural and functional characterization of a disulfide oxidoreductase (DsbA) required for virulence in vivo (2014), Antioxid. Redox Signal., 20, 606-617 .
Organisms: Burkholderia pseudomallei
Substrates and products: 7-amido-4-methylcoumarin-labelled cysteine pair-containing reporter peptide substrate + oxidized europium -> ?; insulin + dithiothreitol -> ?; in the absence of oxidized glutathione, the enzyme exhibits no oxidative activity
Activators (+): oxidized glutathione (required for activity)
Function: metabolism (the enzyme is responsible for catalyzing the formation of disulfide bonds in secreted and membrane-associated proteins); physiological function (the enzyme is required for virulence of Burkholderia pseudomallei)
Cloning: expressed in Escherichia coli BL21(DE3) cells
Purification: immobilized metal affinity chromatography
Names used: disulfide oxidoreductase; DsbA

Zapun, A.; Creighton, T.; Bardwell, J. The reactive and destabilizing disulfide bond of DsbA, a protein required for protein disulfide bond formation in vivo (1993), Biochemistry, 32, 5083-5092 .
Organisms: Escherichia coli
Natural substrates and products: a [DsbA protein] carrying a disulfide bond + a [protein] with reduced L-cysteine residues -> a [DsbA protein] with reduced L-cysteine residues + a [protein] carrying a disulfide bond
Function: metabolism (the enzyme is required for protein disulfide bond formation in vivo. Disulfide-bonded enzyme is a potent oxidant and ideally suited for generating protein disulfide bonds)
Localisation: periplasm
Names used: DsbA; protein dithiol oxidoreductase

Bardwell, J.; McGovern, K.; Beckwith, J. Identification of a protein required for disulfide bond formation in vivo (1991), Cell, 67, 581-589 .
Organisms: Escherichia coli
Substrates and products: insulin + a [protein] with reduced L-cysteine residues -> ?
Localisation: periplasm
Subunits: x * 21000, SDS-PAGE
Names used: DsbA

Akiyama, Y.; Kamitani, S.; Kusukawa, N.; Ito, K. In vitro catalysis of oxidative folding of disulfide-bonded proteins by the Escherichia coli dsbA (ppfA) gene product (1992), J. Biol. Chem., 267, 22440-22445 .
Organisms: Escherichia coli
Substrates and products: dithiothreitol + reduced bovine ribonuclease A -> ? + oxidized bovine ribonuclease A; GSH + scrambled bovine ribonuclease A -> ?; GSSG + reduced alkaline phosphatase -> 2 GSH + oxidized alkaline phosphatase
Metals and ions: Mg2+ (1 mM used in assay conditions); Zn2+ (0.16 mM used in assay conditions)
Function: physiological function (the enzyme directly catalyzes disulfide bond formation and also has a role in maintaining the bacterial periplasm oxidative)
Localisation: periplasm
Subunits: homodimer (x * 21000, SDS-PAGE); homodimer (x * 21132, calculated from amino acid sequence)
Molecular weight: 40000-50000 Da (gel filtration)
Cloning: expressed in Escherichia coli strain HBlOl or MC4100
Purification: DEAE-Sepharose CL-GB column chromatography and Sephacryl S-200 gel filtration
Names used: DsbA

Bader, M.; Muse, W.; Zander, T.; Bardwell, J. Reconstitution of a protein disulfide catalytic system (1998), J. Biol. Chem., 273, 10302-10307 .
Organisms: Escherichia coli
Substrates and products: the DsbB protein rapidly reoxidizes the enzyme. The reaction strongly depends on the presence of oxygen, implying that oxygen serves as the final electron acceptor for this disulfide bond formation reaction. The enzyme acts as a high affinity substrate for DsbB with a Km of 0.096 mM and a turnover number of 0.4 s-1
Function: metabolism (the enzyme acts as a direct donor of disulfides to newly synthesized periplasmic proteins)
Localisation: periplasm
Subunits: x * 21000, SDS-PAGE
Names used: DsbA

Davey, L.; Ng, C.; Halperin, S.; Lee, S. Functional analysis of paralogous thiol-disulfide oxidoreductases in Streptococcus gordonii (2013), J. Biol. Chem., 288, 16416-16429 .
Organisms: Streptococcus gordonii, Streptococcus gordonii SecCR1
Natural substrates and products: a [DsbA protein] carrying a disulfide bond + N-acetylmuramidase/lysin AtlS -> ? (autolysin AtlS requires the enzyme for the formation of an intramolecular disulfide bond between residues Cys1048 and Cys1069. This bond is essential for processing and enzymatic activity) [Streptococcus gordonii, Streptococcus gordonii SecCR1]
Function: metabolism (the enzyme is required for production of disulfide-bonded proteins) [Streptococcus gordonii]
Cloning: expressed in Escherichia coli BL21(DE3) cells [Streptococcus gordonii]
Names used: SdbA [Streptococcus gordonii]; Streptococcus disulfide bond protein A [Streptococcus gordonii]; TDOR [Streptococcus gordonii]; thiol-disulfide oxidoreductase [Streptococcus gordonii]

Guddat, L.; Bardwell, J.; Martin, J. Crystal structures of reduced and oxidized DsbA Investigation of domain motion and thiolate stabilization (1998), Structure, 6, 757-767 .
Organisms: Escherichia coli
Protein: dsbA (P0AEG4)
Natural substrates and products: a [DsbA protein] carrying a disulfide bond + a [protein] with reduced L-cysteine residues -> a [DsbA protein] with reduced L-cysteine residues + a [protein] carrying a disulfide bond
Crystal structure: the reduced enzyme form is crystallized by the dialysis method using 0.2 M ammonium acetate, 0.1 M sodium citrate pH 5.6, 30% (w/v) polyethylene glycol 4 K and 40 mM dithiothreitol. The oxidized enzyme form is crystallized by the hanging drop vapor diffusion method using 25% (w/v) polyethylene glycol 8 K in 0.1 M cacodylate buffer pH 6.5
Cloning: expressed in Escherichia coli
Purification: Mono Q column chromatography
Names used: DsbA

Liu, Y.; Li, X.; Luo, J.; Su, T.; Si, M.; Chen, C. A novel mycothiol-dependent thiol-disulfide reductase in Corynebacterium glutamicum involving oxidative stress resistance (2021), 3 Biotech, 11, 372 .
Organisms: Corynebacterium glutamicum, Corynebacterium glutamicum ATCC 13032, Corynebacterium glutamicum BCRC 11384, Corynebacterium glutamicum DSM 20300, Corynebacterium glutamicum JCM 1318, Corynebacterium glutamicum LMG 3730, Corynebacterium glutamicum NCIMB 10025
Protein: Cgl2567 (Q8NMK6) [Corynebacterium glutamicum, Corynebacterium glutamicum ATCC 13032, Corynebacterium glutamicum BCRC 11384, Corynebacterium glutamicum DSM 20300, Corynebacterium glutamicum JCM 1318, Corynebacterium glutamicum LMG 3730, Corynebacterium glutamicum NCIMB 10025]
Reaction and mechanism: a [DsbA protein] carrying a disulfide bond + a [protein] with reduced L-cysteine residues = a [DsbA protein] with reduced L-cysteine residues + a [protein] carrying a disulfide bond (NCgl2478 reduces S-mycothiolated mixed disulfides and intramolecular disulfides via a monothiol-disulfide and a dithiol-disulfide exchange mechanism, respectively. NCgl2478 reduces mycothiolated mixed disulfides preferably via a monothiol mechanism. NCgl2478 reduces intramolecular disulfide bonds via a dithiol mechanism. NCgl2478 lacks oxidase activity) [Corynebacterium glutamicum]
Substrates and products: NCgl2478 reduces S-mycothiolated mixed disulfides and intramolecular disulfides via a monothiol-disulfide and a dithiol-disulfide exchange mechanism, respectively. NCgl2478 lacks oxidase activity. HED-SSM is a mixed disulfide between monothiol-disulfide (MSH) and 2-hydroxyethyl disulfide (HED) and a substrate of the enzyme. The enzyme performs reduction of insulin occurring via a dithiol mechanism [Corynebacterium glutamicum, Corynebacterium glutamicum LMG 3730, Corynebacterium glutamicum BCRC 11384, Corynebacterium glutamicum ATCC 13032, Corynebacterium glutamicum JCM 1318, Corynebacterium glutamicum NCIMB 10025, Corynebacterium glutamicum DSM 20300]
Inhibitors (-): 2,4-dinitrochlorobenzene [Corynebacterium glutamicum]; cumene hydroperoxide [Corynebacterium glutamicum]; hydrogen peroxide [Corynebacterium glutamicum]; iodoacetamide [Corynebacterium glutamicum]; sodium hypochlorite [Corynebacterium glutamicum]
Function: malfunction (deletion of the ncgl2478 gene increases the size of growth inhibition zones. Site-directed mutagenesis confirms Cys24 as the resolving Cys residue, while Cys21 is the nucleophilic cysteine that is oxidized to a sulfenic acid and then forms an intramolecular disulfide bond with Cys24 or a mixed disulfide with MSH under oxidative stress) [Corynebacterium glutamicum]; metabolism (the enzyme receives electrons preferentially from the mycothiol (MSH)/mycothione reductase (Mtr)/NADPH pathway, see EC 5.3.4.1 and EC 1.8.1.15) [Corynebacterium glutamicum]; the enzyme preserves a Cys-Pro-Phe-Cys active-site motif, which is presumed to be an exclusive characteristic of the DsbA-mycoredoxin 1 (Mrx1, EC 1.20.4.3) cluster. Cys24 is the resolving Cys residue, while Cys21 is the nucleophilic cysteine that is oxidized to a sulfenic acid and then forms an intramolecular disulfide bond with Cys24 or a mixed disulfide with MSH under oxidative stress [Corynebacterium glutamicum]; physiological function (enzyme NCgl2478 plays an important role in stress resistance. The enzyme receives electrons preferentially from the mycothiol (MSH)/mycothione reductase (Mtr, EC 1.8.1.15)/NADPH pathway. NCgl2478 protects against various stresses by acting as an MSH-dependent thiol-disulfide reductase, belonging to a DsbA-Mrx1 cluster) [Corynebacterium glutamicum]
Expression: up-regulated (ncgl2478 expression is induced in the stress-responsive extra-cytoplasmic function-sigma (ECF-sigma) factor SigH-dependent manner by stress. SigH positively regulates NCgl2478 expression in Corynebacterium glutamicum. SigH directly activates the expression of ncgl2478 by specifically recognizing an operator within the ncgl2478 promoter region) [Corynebacterium glutamicum]
Variants: C21S (site-directed mutagenesis, almost inactive mutant) [Corynebacterium glutamicum]; C24S (site-directed mutagenesis, the mutant shows increased activity compared to wild-type enzyme with a mixed disulfide substrate) [Corynebacterium glutamicum]; ncgl2478 gene in-frame deletion increasing the size of growth inhibition zones. Site-directed mutagenesis confirms Cys24 as the resolving Cys residue, while Cys21 is the nucleophilic cysteine that is oxidized to a sulfenic acid and then forms an intramolecular disulfide bond with Cys24 or a mixed disulfide with MSH under oxidative stress [Corynebacterium glutamicum]
Subunits: formation of an intramolecular disulfide bond Cys21-Cys24 in the enzyme structure under oxidative stress [Corynebacterium glutamicum]
pH optimum: 7.6 (assay at) [Corynebacterium glutamicum]
Temperature optimum: 30 °C (assay at) [Corynebacterium glutamicum]
Cloning: gene ncgl2478, quantitative real-time PCR analysis, sequence comparisons, recombinant expression of His6-tagged wild-type and mutant enzymes in Escherichia coli strain BL21(DE3) [Corynebacterium glutamicum]
Purification: recombinant His6-tagged wild-type and mutant enzymes from Escherichia coli strain BL21(DE3) by nickel affinity chromatography and gel filtration [Corynebacterium glutamicum]
Names used: see also EC 5.3.4.1 and EC 1.8.1.15 [Corynebacterium glutamicum]; MSH-dependent thiol-disulfide reductase [Corynebacterium glutamicum]; mycothiol-dependent thiol-disulfide reductase [Corynebacterium glutamicum]; ncgl2478 [Corynebacterium glutamicum]; thiol-disulfide oxidoreductase [Corynebacterium glutamicum]